L-methionine biosynthesis via de novo pathway in Populus euphratica (Euphrates poplar)

Class: Amino-acid biosynthesis

Sub-pathway: L-methionine from L-homocysteine (MetE route)
Step 1 of 1: 5-methyltetrahydropteroyltriglutamate--homocysteine methyltransferase, UniProt P84542, EC 2.1.1.14
  5-methyltetrahydropteroyltri-L-glutamate + L-homocysteine = tetrahydropteroyltri-L-glutamate + L-methionine [RHEA:21196]
  Cofactors: Zn(2+)
  Location: Cytoplasm
  Function: Catalyzes the transfer of a methyl group from 5-methyltetrahydrofolate to homocysteine resulting in methionine formation.
